MNXR193840: reaction in the MetaNetX namespace

Reaction: silicic acid [side 1] = silicic acid [side 2]
Mass and charge balanced. Transport between compartments.
Compounds:
- silicic acid (MNXM730057; chebi:26675), H4O4Si, charge 0, SMILES [H]O[Si](O[H])(O[H])O[H]

The same reaction in each source database:
- MetaCyc RXN-22350: silicic acid [outside] => silicic acid [inside]
